Organism: Saccharomyces cerevisiae S288C
EC: 2.3.1.286
Location: Cytoplasm. Nucleus
General function: Transcription
Specific function: NAD-dependent histone deacetylase, which contributes together with HST4 to histone H3 'Lys-56' deacetylation, regulation of telomeric silencing, proper cell cycle progression, DNA damage control, DNA recombination, and genomic maintenance

Reactions
NAD + water <=> hydron + Niacinamide + Adenosine diphosphate ribose

Gene Ontology
Function: cation binding; metal ion binding; transition metal ion binding; zinc ion binding; catalytic activity; NAD binding; hydrolase activity, acting on carbon-nitrogen (but not peptide) bonds; hydrolase activity, acting on carbon-nitrogen (but not peptide) bonds, in linear amides; nucleotide binding; NAD or NADH binding; hydrolase activity; binding; ion binding
Process: regulation of gene expression; regulation of transcription; cellular process; gene silencing; chromatin silencing; macromolecule metabolic process; macromolecule modification; protein modification process; post-translational protein modification; protein amino acid deacetylation; biological regulation; metabolic process; regulation of biological process; regulation of metabolic process; regulation of macromolecule metabolic process

References
PMID 7498786, PMID 9169874, PMID 17322287, PMID 10841563, PMID 14562095, PMID 14562106, PMID 16487579, PMID 17106263, PMID 16815704

Protein: NAD-dependent histone deacetylase HST3 (HST3, YOR025W, UniProt P53687); also called Homologous to SIR2 protein 3